Caption: Integrated hypothesis describing observed and predicted metabolic response to vinegar supplementation. The conceptual schema was constructed using results of univariate significance testing, pathway enrichment analysis, and enzyme enrichment analysis. Green lettering with downward green arrows denote decreases in the VIN group, while red lettering and upward red arrows denote increases in the VIN group. Created with BioRender.com.
Paper: Daily Vinegar Ingestion Improves Depression Scores and Alters the Metabolome in Healthy Adults: A Randomized Controlled Trial. Carol S. Johnston, et al. Nutrients. 2021 Nov;13(11):4020. PMC8622118, F7
Pathway figure: Daily Vinegar Ingestion Improves Depression Scores and Alters the Metabolome in Healthy Adults: A Randomized Controlled Trial
